Organism: Oryza sativa

Steps in order:

Reaction 1: arginine deiminase
L-arginine is converted to citrulline by enzymatic activity of arginine deiminase.
Equation: L-Arg + H2O => L-Cit + NH3
Takes place in: cytosol
Catalyst: cysteine-rich receptor-like protein kinase 28 precursor (LOC_OS11G44860.1), arginine deiminase activity (EC 3.5.3.6)
Where:
  L-Arg = L-argininium(1+)
  L-Cit = L-citrulline zwitterion
Followed by: step 4, step 2
Leads on, in another pathway, to: ornithine carbamoyltransferase (L-ornithine to L-citrulline)

Reaction 2: citrullinase
Facilitates the conversion of citrulline to L-ornithine.
Equation: L-Cit + H2O => L-Orn + CO2 + NH3
Takes place in: cytosol
Where:
  L-Orn = L-ornithinium(1+)
Followed by: step 3
Leads on, in another pathway, to: ornithine aminotransferase (L-glutamate-5-semialdehyde to L-ornithine)

Reaction 3: ornithine aminotransferase
L-ornithine is converted to L-glutamate gamma-semialdehyde by enzymatic activity of ornithine aminotransferase.
Equation: L-Orn + 2OG => L-Glu5S + L-Glu
Takes place in: cytosol
Catalyst: aminotransferase (LOC_OS03G44150) (OAT), L-ornithine transaminase activity (EC 2.6.1.13)
Where:
  2OG = 2-oxoglutarate(2-)
  L-Glu5S = L-glutamic 5-semialdehyde zwitterion
  L-Glu = L-glutamate(1-)
Follows, from another pathway: arginase; glutamate-5-semialdehyde dehydrogenase
Followed by: step 4, step 5
Leads on, in another pathway, to: ornithine carbamoyltransferase (L-ornithine to L-citrulline); pyrroline 5-carboxylate + H2O + H+> L-glutamate gamma-semialdehyde

Reaction 4: ornithine carbamoyltransferase
Citrulline is converted to L-ornithine by enzymatic activity of ornithine carbamoyltransferase.
Equation: L-Cit + Pi => L-Orn + CAP
Takes place in: cytosol
Catalyst: ornithine carbamoyltransferase (LOC_OS02G47590) (Os02g0704800), ornithine carbamoyltransferase activity (EC 2.1.3.3)
Where:
  CAP = carbamoyl phosphate(2-)
Follows, from another pathway: Conversion of L-Gln to carbamoyl phosphate; Synthesis of L-Ornithine catalyzed by acetyltransferase; Synthesis of L-Ornithine catalyzed by deacetylase; arginase
Followed by: step 3
Leads on, in another pathway, to: ornithine aminotransferase (L-glutamate-5-semialdehyde to L-ornithine)

Reaction 5: L-glutamate gamma-semialdehyde->H2O+pyrroline 5-carboxylate
spontaneous reaction
Equation: L-Glu5S => H2O + 1PYR-5COOH
Takes place in: cytosol
Where:
  1PYR-5COOH = (S)-1-pyrroline-5-carboxylate
Follows, from another pathway: Proline dehydrogenase; glutamate-5-semialdehyde dehydrogenase
Followed by: step 3, step 6
Leads on, in another pathway, to: 1-pyrroline-5-carboxylate dehydrogenase; ornithine aminotransferase (L-glutamate-5-semialdehyde to L-ornithine)

Reaction 6: pyrroline-5-carboxylate reductase
Pyrroline 5-carboxylate is converted to L-proline by enzymatic activity of pyrroline-5-carboxylate reductase.
Equation: 1PYR-5COOH + NAD(P)H + H+ => L-Pro + NAD(P)+
Takes place in: cytosol
Catalyst: pyrroline-5-carboxylate reductase (LOC_OS01G71990.1) (Os01g0948400), pyrroline-5-carboxylate reductase activity (EC 1.5.1.2)
Where:
  NAD(P)H = any of NADH, NADPH
  L-Pro = L-proline zwitterion
  NAD(P)+ = any of NAD+, NADP+

Members (4): LOC_Os11g44860, OAT, Os01g0948400, Os02g0704800

Name of the pathway: Proline biosynthesis V (from arginine)
Plant Reactome R-OSA-1119318; GO: L-proline biosynthetic process (GO:0055129)

Part of: Amino acid biosynthesis

proline biosynthesis V (from arginine)